MNXR115763: choline:(acceptor) 1-oxidoreductase

Reaction: a reduced two electron carrier (MNXM36) + betaine aldehyde (MNXM457) = Acceptor (MNXM8975) + choline (MNXM90)
Not balanced or not checked.
EC numbers: 1.1.99.1 (choline dehydrogenase)

The same reaction in each source database:
- MetaCyc CHD-RXN: choline + an oxidized electron carrier <=> betaine aldehyde + a reduced two electron carrier
- ModelSEED rxn19288 (choline:(acceptor) 1-oxidoreductase; CHD-RXN.c; Choline dehydrogenase; Choline oxidase; choline dehydrogenase; choline oxidase; choline-cytochrome c reductase; choline:(acceptor) oxidoreductase; choline:acceptor 1-oxidoreductase): Choline + Acceptor = Betaine aldehyde + Donor-H2
- ModelSEED rxn19289 (choline:(acceptor) 1-oxidoreductase; CHD-RXN.e; Choline dehydrogenase; Choline oxidase; choline dehydrogenase; choline oxidase; choline-cytochrome c reductase; choline:(acceptor) oxidoreductase; choline:acceptor 1-oxidoreductase): Choline + Acceptor = Betaine aldehyde + Donor-H2
- ModelSEED rxn19290 (choline:(acceptor) 1-oxidoreductase; CHD-RXN.p; Choline dehydrogenase; Choline oxidase; choline dehydrogenase; choline oxidase; choline-cytochrome c reductase; choline:(acceptor) oxidoreductase; choline:acceptor 1-oxidoreductase): Choline + Acceptor = Betaine aldehyde + Donor-H2
- ModelSEED rxn27753 (Choline oxidase; CHD-RXN.d; Choline dehydrogenase; choline dehydrogenase; choline oxidase; choline-cytochrome c reductase; choline:(acceptor) 1-oxidoreductase; choline:(acceptor) oxidoreductase; choline:acceptor 1-oxidoreductase): Choline + Acceptor = Betaine aldehyde + Donor-H2
